Organism: Homo sapiens

Regulation collected from pathway and interaction resources:
- ERBB3 (Receptor tyrosine-protein kinase erbB-3) acts on [this gene product] [DOMINO, HINT, PhosphoPoint, SPIKE; PMID 16273093, 22973453]
- ERBB2 (Receptor tyrosine-protein kinase erbB-2) acts on [this gene product] [DOMINO, PhosphoPoint, SPIKE; PMID 16273093]
- PAK1 (Serine/threonine-protein kinase PAK 1) activates [this gene product] [Adhesome; PMID 14583477]
- PIK3CA (Phosphatidylinositol 4,5-bisphosphate 3-kinase catalytic subunit alpha isoform) activates [this gene product] [Adhesome; PMID 15671247]
- RAC1 (Ras-related C3 botulinum toxin substrate 1) activates [this gene product] [Adhesome; PMID 14583477]
- FOXP3 (Forkhead box protein P3) regulates transcription of [this gene product] [HTRIdb; PMID 20554955]
- TAL1 (T-cell acute lymphocytic leukemia protein 1) regulates transcription of [this gene product] [PAZAR, ReMap, DoRothEA confidence B; PMID 21795385]
- TRIM28 (Transcription intermediary factor 1-beta) regulates transcription of [this gene product] [PAZAR; PMID 17542650]
- Binding partners, no direction known: BCAR1 [Adhesome, DIP, HINT, IntAct, Wang; PMID 10896938, 12517963, 22081014, 33961781, 35271311]; EGFR [HINT, SPIKE; PMID 15657067, 22973453, 17145710]; FUS [HINT, IntAct, SPIKE; PMID 17353931, 32814053, 17145710]; NEDD9 [Adhesome, HINT, HPRD, IntAct, Wang; PMID 12517963, 33961781, 25416956]; OSGIN1 [HuRI, IntAct; PMID 25640309, 32296183]; PABPC1 [Adhesome, SPIKE; PMID 17353931, 17145710]

Intercellular roles and location: intracellular
NetPath pathways: Epidermal growth factor receptor (EGFR)

Target: BCAR3
Identifier: O75815
Protein name: Breast cancer anti-estrogen resistance protein 3